EC 2.1.1.325: juvenile hormone-III synthase (BRENDA) (part 2 of 2)
Reaction: S-adenosyl-L-methionine + (2E,6E)-farnesoate = S-adenosyl-L-homocysteine + methyl (2E,6E)-farnesoate

Fu, K.Y.; Li, Q.; Zhou, L.T.; Meng, Q.W.; Lue, F.G.; Guo, W.C.; Li, G.Q. Knockdown of juvenile hormone acid methyl transferase severely affects the performance of Leptinotarsa decemlineata (Say) larvae and adults (2016), Pest Manag. Sci., 72, 1231-1241 .
Organisms: Leptinotarsa decemlineata
Protein: A0A0H4SZT2
Function: malfunction (dietary introduction of dsJHAMT1 and dsJHAMT2 successfully knock down the target gene, lower juvenile hormone titre in the haemolymph and reduce the transcript of Krüppel homologue 1 gene. Ingestion of dsJHAMT cause larval death and weight loss, shorten larval developmental period and impaire pupation. The JHAMT-fed pupae exhibit lower adult emergence rates. The resulting adults weighed an average of 50 mg less than the control group, and the females did not deposit eggs)
Source tissue: larva
Cloning: two double-stranded RNAs (dsRNAs) (dsJHAMT1 and dsJHAMT2) against LdJHAMT are constructed and bacterially expressed. Experiments are conducted to investigate the effectiveness of RNAi in both second- and fourth-instar larvae
Names used: JHAMT; juvenile hormone acid methyl transferase

Takatsuka, J.; Nakai, M.; Shinoda, T. A virus carries a gene encoding juvenile hormone acid methyltransferase, a key regulatory enzyme in insect metamorphosis (2017), Sci. Rep., 7, 13522 .
Organisms: Mythimna separata entomopoxvirus
Protein: R4ZEC6
Function: physiological function (the virus carries a gene encoding juvenile hormone acid methyltransferase, a key regulatory enzyme in insect metamorphosis)
Names used: JHAMT; juvenile hormone acid methyltransferase